MNXR158913: Transport of Homovanillate by Oat3

Reaction: 2-oxoglutarate (MNXM1368744) [side 1] + homovanillate (MNXM3287) [side 2] = 2-oxoglutarate (MNXM1368744) [side 2] + homovanillate (MNXM3287) [side 1]
Mass and charge balanced. Transport between compartments.
Compounds:
- 2-oxoglutarate (MNXM1368744; chebi:16810), C5H4O5, charge -2, SMILES O=C([O-])CCC(=O)C(=O)[O-]
- homovanillate (MNXM3287; chebi:133744), C9H9O4, charge -1, SMILES COC1=CC(CC(=O)[O-])=CC=C1O

The same reaction in each source database:
- BiGG HOMOVALte (Transport of Homovanillate by Oat3): 2-Oxoglutarate [cytosol] + Homovanillate [extracellular] = 2-Oxoglutarate [extracellular] + Homovanillate [cytosol]
- VMH HOMOVALte: Homovanillate [cytosol] + 2-Oxoglutarate [extracellular] => 2-Oxoglutarate [cytosol] + Homovanillate [extracellular]
